Curated chemical-gene interactions, Comparative Toxicogenomics Database
Organism: Spodoptera frugiperda

The compound results in decreased activity of protein:
- VCP (PMID 29890203)

Effects on cell and tissue processes:
- the compound results in decreased viral DNA genome replication, in Cell Line (PMID 29890203)
- the compound results in decreased virion assembly, in Cell Line (PMID 29890203)

Compound: NMS-873 (MeSH C000623013)
